Organism: Acinetobacter baumannii (strain ACICU)

Sub-pathway: protoheme from protoporphyrin-IX
Step 1 of 1: Ferrochelatase, gene hemH (ACICU_00392), UniProt B2I2R9, EC 4.98.1.1
  heme b + 2 H(+) = protoporphyrin IX + Fe(2+) [RHEA:22584]
  Location: Cytoplasm
  Function: Catalyzes the ferrous insertion into protoporphyrin IX.
  Evidence for the pathway: by sequence model

Pathway: protoheme biosynthesis (porphyrin-containing compound metabolism) in Acinetobacter baumannii (strain ACICU).
